Causal activity model. Organism: Danio rerio.

1. activity of lepb [PMID 33705349]
   is causally upstream of or within regulation of glucose metabolic process [PMID 33705349]

2. activity of lepb [PMID 33705349]
   is causally upstream of or within glucose homeostasis [PMID 33705349]

3. activity of lepb [PMID 33705349]
   is causally upstream of or within regulation of lipid metabolic process [PMID 33705349]
Other statements:
- glucose homeostasis
- lepb
- molecular_function
- regulation of glucose metabolic process
- regulation of lipid metabolic process

Gene products: lepb

Model: Glucose homeostasis enabled by lepb Drer